SNTA1: innate immunity interactions
Curated in InnateDB. Organism: Homo sapiens.

- ADH5 physically interacts with SNTA1 (physical interaction). peptide array, PMID 15123239; unspecified method, PMID 15123239
- ADRA1D physically interacts with SNTA1 (physical interaction). peptide array, PMID 15123239; unspecified method, PMID 15123239
- ATP2B2 physically interacts with SNTA1 (physical interaction). peptide array, PMID 15123239; unspecified method, PMID 15123239
- C3AR1 physically interacts with SNTA1 (physical interaction). peptide array, PMID 15123239; unspecified method, PMID 15123239
- F8A2 physically interacts with SNTA1 (physical interaction). peptide array, PMID 15123239
- IL2RA physically interacts with SNTA1 (physical interaction). peptide array, PMID 15123239; unspecified method, PMID 15123239
- IL9 physically interacts with SNTA1 (physical interaction). peptide array, PMID 15123239; unspecified method, PMID 15123239
- ITGB5 physically interacts with SNTA1 (physical interaction). peptide array, PMID 15123239; unspecified method, PMID 15123239
- KCNJ15 physically interacts with SNTA1 (physical interaction). peptide array, PMID 15123239; unspecified method, PMID 15123239
- KCNJ2 physically interacts with SNTA1 (physical interaction). peptide array, PMID 15123239
- KCNJ4 physically interacts with SNTA1 (physical interaction). peptide array, PMID 15123239; unspecified method, PMID 15123239
- MAP4 physically interacts with SNTA1 (physical interaction). peptide array, PMID 15123239; unspecified method, PMID 15123239
- NAT1 physically interacts with SNTA1 (physical interaction). peptide array, PMID 15123239; unspecified method, PMID 15123239
- NMU physically interacts with SNTA1 (physical interaction). peptide array, PMID 15123239; unspecified method, PMID 15123239
- SLC2A3 physically interacts with SNTA1 (physical interaction). peptide array, PMID 15123239; unspecified method, PMID 15123239
- SNTA1 physically interacts with ADAMTS6 (physical interaction). peptide array, PMID 15123239; unspecified method, PMID 15123239
- SNTA1 physically interacts with ADRA2A (physical interaction). peptide array, PMID 15123239; unspecified method, PMID 15123239
- SNTA1 physically interacts with ADRB1 (physical interaction). peptide array, PMID 15123239; unspecified method, PMID 15123239
- SNTA1 physically interacts with AGTR2 (physical interaction). peptide array, PMID 15123239; unspecified method, PMID 15123239
- SNTA1 physically interacts with ATP6V0B (physical interaction). peptide array, PMID 15123239; unspecified method, PMID 15123239
- SNTA1 physically interacts with BAI2 (physical interaction). peptide array, PMID 15123239; unspecified method, PMID 15123239
- SNTA1 physically interacts with BAI3 (physical interaction). peptide array, PMID 15123239; unspecified method, PMID 15123239
- SNTA1 physically interacts with CD3E (physical interaction). peptide array, PMID 15123239; unspecified method, PMID 15123239
- SNTA1 physically interacts with COPB1 (physical interaction). peptide array, PMID 15123239; unspecified method, PMID 15123239
- SNTA1 physically interacts with FABP1 (physical interaction). peptide array, PMID 15123239; unspecified method, PMID 15123239
- SNTA1 physically interacts with FAM189B (physical interaction). peptide array, PMID 15123239; unspecified method, PMID 15123239
- SNTA1 physically interacts with GDA (physical interaction). peptide array, PMID 15123239; unspecified method, PMID 15123239
- SNTA1 physically interacts with GOLGA2 (physical interaction). peptide array, PMID 15123239; unspecified method, PMID 15123239
- SNTA1 physically interacts with GUCY1A2 (physical interaction). peptide array, PMID 15123239; unspecified method, PMID 15123239
- SNTA1 physically interacts with HTR2B (physical interaction). peptide array, PMID 15123239; unspecified method, PMID 15123239
- SNTA1 physically interacts with HTR2C (physical interaction). peptide array, PMID 15123239; unspecified method, PMID 15123239
- SNTA1 physically interacts with KCNA5 (physical interaction). peptide array, PMID 15123239; unspecified method, PMID 15123239
- SNTA1 physically interacts with KCNJ10 (physical interaction). peptide array, PMID 15123239; unspecified method, PMID 15123239
- SNTA1 physically interacts with LMO1 (physical interaction). peptide array, PMID 15123239; unspecified method, PMID 15123239
- SNTA1 physically interacts with MAS1 (physical interaction). peptide array, PMID 15123239; unspecified method, PMID 15123239
- SNTA1 physically interacts with MCM7 (physical interaction). peptide array, PMID 15123239; unspecified method, PMID 15123239
- SNTA1 physically interacts with MTMR2 (physical interaction). peptide array, PMID 15123239; unspecified method, PMID 15123239
- SNTA1 physically interacts with PAFAH1B2 (physical interaction). peptide array, PMID 15123239
- SNTA1 physically interacts with PFN2 (physical interaction). peptide array, PMID 15123239; unspecified method, PMID 15123239
- SNTA1 physically interacts with PRLHR (physical interaction). peptide array, PMID 15123239; unspecified method, PMID 15123239
- SNTA1 physically interacts with PSKH1 (physical interaction). peptide array, PMID 15123239; unspecified method, PMID 15123239
- SNTA1 physically interacts with SCN4A (physical interaction). peptide array, PMID 15123239; unspecified method, PMID 15123239
- SNTA1 physically interacts with SCTR (physical interaction). peptide array, PMID 15123239; unspecified method, PMID 15123239
- SNTA1 physically interacts with SLC16A7 (physical interaction). peptide array, PMID 15123239; unspecified method, PMID 15123239
- SNTA1 physically interacts with SLC1A7 (physical interaction). peptide array, PMID 15123239; unspecified method, PMID 15123239
- SNTA1 physically interacts with SLC6A3 (physical interaction). peptide array, PMID 15123239; unspecified method, PMID 15123239
- SSTR1 physically interacts with SNTA1 (physical interaction). peptide array, PMID 15123239; unspecified method, PMID 15123239
- TGFA physically interacts with SNTA1 (physical interaction). peptide array, PMID 15123239; unspecified method, PMID 15123239